# Dhh
Organism: Mus musculus
Protein name: Desert hedgehog protein

Receptors in cell-cell communication lists:
- Hhip (Hedgehog-interacting protein): listed by Baccin 2020, Cain 2020, ConnectomeDB2025, LIANA mouse consensus, NicheNet v1, OmniPath ligrecextra, Skelly 2018; stimulation; secreted ligand; curators' verdict: scavenger; PMID 10050855, 19561611, 11435703, 19561609
- Ptch1 (Protein patched homolog 1): listed by Baccin 2020, Cain 2020, ConnectomeDB2025, NicheNet v1, OmniPath ligrecextra, Skelly 2018, Yuzwa 2016; predicted; stimulation; secreted ligand; curators' verdict: correct; PMID 10050855, 9811851, 8906787, 19399989, 20083481, 23331499
- Ptch2 (Protein patched homolog 2): listed by Baccin 2020, Cain 2020, ConnectomeDB2025, NicheNet v1, OmniPath ligrecextra, Skelly 2018, Yuzwa 2016; inferred from the human pair; stimulation; secreted ligand; curators' verdict: not expressed; PMID 9811851, 11331587, 23331499
- Cdon (Cell adhesion molecule-related/down-regulated by oncogenes): listed by Baccin 2020, Cain 2020, ConnectomeDB2025, LIANA mouse consensus, OmniPath ligrecextra, Skelly 2018; inferred from the human pair; secreted ligand; curators' verdict: scavenger; PMID 20519495, 18698484
- Boc (Brother of CDO): listed by Baccin 2020, Cain 2020, ConnectomeDB2025, LIANA mouse consensus, Skelly 2018; inferred from the human pair; secreted ligand; curators' verdict: scavenger; PMID 20519495, 18698484
- Ptch1+Smo: listed by CellChatDB v2, LIANA mouse consensus; HH signalling; secreted signaling; KEGG: mmu04340; PMID 25701396
- Ptch2+Smo: listed by CellChatDB v2, LIANA mouse consensus; HH signalling; secreted signaling; KEGG: mmu04340; PMID 25701396
- Smo (Protein smoothened): listed by NicheNet v1, OmniPath ligrecextra; predicted
- D3Z763: listed by OmniPath ligrecextra; PMID 20519495
- Gas1 (Growth arrest-specific protein 1): listed by ConnectomeDB2025; inferred from the human pair; PMID 33028094